LRP1 involvement in cancer cell invasion
Extracellular Molecules Involved in Cancer Cell Invasion. Theodora Stivarou, et al. Cancers (Basel). 2015 Mar;7(1):238-265. PMC4381257, F4

LRP1 involvement in cancer cell invasion. (A) PN-1 binding to LRP-1 leads to activation of the Erk signaling pathway and cell invasion. (B) The eHSP90-LRP1-EphA2 complex promotes tumor invasion through activation of the AKT signaling pathway.

Automatic matches of the figure's words to Homo sapiens gene names (unchecked): LRP1, C1D, SERPINE2, EPHA2, AKT1, AKT2, AKT3, EPHB2, MAPK1, MAPK3
